MNXR185432: reaction in the MetaNetX namespace

Reaction: a triketide-[acp] (MNXM148022) + oxaloacetate (MNXM46) + NH4(+) (MNXM729302) = Fusaric acid (MNXM54068) + ACP (MNXM740696) + 3 H2O (WATER)
Not balanced or not checked.
Compounds:
- a triketide-[acp] (MNXM148022; metacycM:CPD-18035), C19H35N3O8PS*2, charge -1, SMILES [*]N[C@@H](COP(=O)([O-])OCC(C)(C)[C@@H](O)C(=O)NCCC(=O)NCCSCCCCC)C([*])=O
- oxaloacetate (MNXM46; chebi:16452), C4H2O5, charge -2, SMILES O=C([O-])CC(=O)C(=O)[O-]
- NH4(+) (MNXM729302; chebi:28938), H4N, charge 1, SMILES [H][N+]([H])([H])[H]
- Fusaric acid (MNXM54068; chebi:5199), C10H13NO2, charge 0, SMILES CCCCC1=CC=C(C(=O)O)N=C1
- ACP (MNXM740696; seedM:cpd11493)
- H2O (WATER; mnx:WATER), H2O, charge 0, SMILES [H]O[H]

The same reaction in each source database:
- ModelSEED rxn43918: NH3 + Oxaloacetate + CPD-18035 = 3 H2O + Fusaric acid + ACP
